AP1B1: innate immunity interactions
Curated in InnateDB. Organism: Homo sapiens.

Phosphorylation of AP1B1 by ATM (phosphorylation reaction; ATM as enzyme, AP1B1 as enzyme target). in-gel kinase assay, PMID 10608806